Metabolic characteristics of M1/M [LPS(±IFNG)] macrophages
Metabolic reprogramming in macrophage responses. Yang Liu, et al. Biomark Res. 2021;9:1. PMC7786975, F1

Metabolic characteristics of M1/M [LPS(±IFN-γ)] macrophages. (I) Arginine is metabolized by iNOS to citrulline and NO. Citrulline can be used with aspartate, as catalyzed by Ass1, to generate argininosuccinate, which is further catalyzed by Asl to arginine and fumarate; (II) glycolytic activity is enhanced; (III) PPP activity is increased, generating NADPH for ROS and NO production by NAPDH oxidase and iNOS, respectively; and (IV) citrate accumulates and is then exported into the cytoplasm via CIC and transformed into acetyl-CoA and oxaloacetate via ACLY. Acetyl-CoA is used for FAS and protein acetylation. Oxaloacetate is further metabolized to pyruvate, accompanied by NADPH and NO production. Citrate also generates itaconate via IRG1, thus inhibiting SDH and causing the second break in the TCA cycle. (VI) Succinate accumulates via inhibition of SDH (VII) and derivation from glutamine through anaplerosis via αKG and the GABA shunt pathway. Succinate can stabilize HIF1α, leading to the release of IL-1β. (VIII) The high mitochondrial membrane potential induced by LPS leads to reversal of the normal direction of electron flux through complex III, causing RET in complex I and driving ROS production. Succinate can also be released into the extracellular milieu, where it is sensed by GPR91 to promote inflammatory responses. GLUT, glucose transporter; HK, hexokinase; G6P, glucose-6-phosphate; F6P, fructose 6-phosphate; F1,6BP, fructose-1,6-bisphosphate; F2,6BP, fructose-2,6-bisphosphate; RU5P, ribulose-5-phosphate; PKM2, pyruvate kinase; PFK1, phosphofructokinase1; PDH, pyruvate dehydrogenase; PDK1, pyruvate dehydrogenase kinase 1; iNOS, inducible nitric oxide synthase; MDH, malate dehydrogenase; αKG, α-ketoglutarate; ASS, argininosuccinate synthase; ASL, isocitrate dehydrogenase; RET, reverse electron transport; IRG1, immunoresponsive gene 1; IDH, isocitrate dehydrogenase; ACO2, aconitase 2; CARKL, carbohydrate kinase-like protein; ACLY, ATP-citrate lyase; SDH, succinate dehydrogenase; CIC, citrate carrier

Automatic matches of the figure's words to Homo sapiens gene names (unchecked): PFKFB3, F2, ACLY, ACO2, ASL, RET, HIF1A
